Synergistic combinations of signaling pathway inhibitors: Mechanisms for improved cancer therapy
Synergistic combinations of signaling pathway inhibitors: Mechanisms for improved cancer therapy. Paul Dent, et al. Drug Resist Updat. ;12(3):65-73. PMC2696566, F1

Tumor cells contain multiple signal transduction pathways, some of which mediate cell survival, such as the PI3K-AKT and RAF-MEK-ERK1/2 pathways. Of note, however, at every “level” of transduction, from the plasma membrane, to transcriptional and cell cycle control in the nucleus, specific enzymes have been targeted to block growth and facilitate tumor cell death. It is the combination of these drugs which will most likely yield the greatest therapeutic benefit.

Text mining of the figure suggests these Homo sapiens genes: IGF1R, IRS1, RHO, CDC42, HRAS, SRC, PTEN, PDK1, MTOR, AKT2, MEF2C
Text mining of the figure suggests these Mus musculus genes: Irs1, Rho, Cdc42, Src, Pten, Pdk1, Mtor, Akt2, Mef2c, Atf2
